Escherichia coli serotype O:152 O antigen biosynthesis

Organisms with evidence: Bacillus subtilis subsp. subtilis str. 168, Escherichia coli str. K-12 substr. MG1655, Staphylococcus aureus, Bacillus spizizenii str. W23, Escherichia coli
Source: MetaCyc
The source copy stores no step order; order and directions below are inferred from shared metabolites.

Identifier: PWY-8226
Synonyms: Shigella flexneri serotype D12 O antigen biosynthesis
Pathway class: O-Antigen Biosynthesis
Expected taxonomic range: Bacteria

Reactions in order:
1. UDP-N-acetyl-α-D-glucosamine + di-trans,octa-cis-undecaprenyl phosphate => N-acetyl-α-D-glucosaminyldiphospho-ditrans,octacis-undecaprenol + UMP (EC 2.7.8.33; GLCNACPTRANS-RXN)
   enzyme: UDP-N-acetylglucosamine—undecaprenyl-phosphate N-acetylglucosaminephosphotransferase [Bacillus subtilis], encoded by tagO (BSU35530); inhibited by a tunicamycin; located in plasma membrane (sensu Gram-positive Bacteria)
   enzyme: UDP-N-acetylglucosamine—undecaprenyl-phosphate N-acetylglucosaminephosphotransferase [Escherichia coli], encoded by rfe (b3784); cofactors: Mg2+; activated by CHAPS; inhibited by a tunicamycin; located in inner membrane (sensu Gram-negative Bacteria), cell wall (sensu Gram-negative Bacteria)
   enzyme: UDP-N-acetylglucosamine—undecaprenyl-phosphate N-acetylglucosaminephosphotransferase [Staphylococcus aureus], encoded by tarO (X5EH87); inhibited by a tunicamycin
   enzyme: undecaprenyl-phosphate N-acetylglucosaminyl 1-phosphate transferase [Bacillus subtilis], encoded by tarO (Q3V4K4); inhibited by a tunicamycin
   enzyme: UDP-N-acetylglucosamine—undecaprenyl-phosphate N-acetylglucosaminephosphotransferase, gene not recorded
   enzyme: UDP-N-acetylglucosamine-undecaprenyl-phosphate N-acetylglucosaminephosphotransferase [Escherichia coli], encoded by wecA
2. UDP-α-D-glucose + N-acetyl-α-D-glucosaminyldiphospho-ditrans,octacis-undecaprenol => β-D-glucosyl-(1→3)-N-acetyl-α-D-glucosaminyl-diphospho-ditrans,octacis-undecaprenol + UDP + H+ (EC 2.4.1.305; RXN-14559)
   enzyme: UDP-Glc:alpha-D-GlcNAc-glucosaminyl-diphosphoundecaprenol beta-1,3-glucosyltransferase, gene not recorded
3. UDP-α-D-glucose + β-D-glucosyl-(1→3)-N-acetyl-α-D-glucosaminyl-diphospho-ditrans,octacis-undecaprenol => alpha-D-Glc-(1->2)-beta-D-Glc-(1->3)-alpha-D-GlcNAc-PP-Und + UDP + H+ (EC 2.4.1.-; RXN-22144)
   enzyme: UDP-glucose:beta-D-Glc-(1,3)-alpha-D-GlcNAc-PP-Und alpha-(1,2)-glucosyltranferase, gene not recorded
4. UDP-N-acetyl-α-D-glucosamine + alpha-D-Glc-(1->2)-beta-D-Glc-(1->3)-alpha-D-GlcNAc-PP-Und => UMP + alpha-D-GlcNAc-(1->P->6)-alpha-D-Glc-(1->2)-beta-D-Glc-(1->3)-alpha-D-GlcNAc-PP-Und + H+ (EC 2.4.1.-; RXN-22145)
   enzyme: UDP-GlcNAc:alpha-D-Glc-(1,2)-beta-D-Glc-(1,3)-alpha-D-GlcNAc-PP-Und alpha-(1,6)-GlcNAc-1-phosphoryltranferase, gene not recorded
5. dTDP-β-L-rhamnose + alpha-D-GlcNAc-(1->P->6)-alpha-D-Glc-(1->2)-beta-D-Glc-(1->3)-alpha-D-GlcNAc-PP-Und => beta-L-Rha-(1->4)-alpha-D-GlcNAc-(1->P->6)-alpha-D-Glc-(1->2)-beta-D-Glc-(1->3)-alpha-D-GlcNAc-PP-Und + dTDP + H+ (EC 2.4.1.-; RXN-22146)
   enzyme: dDTP-Rha:alpha-D-GlcNAc-(1,P,6)-alpha-D-Glc-(1,2)-beta-D-Glc-(1,3)-alpha-D-GlcNAc-PP-Und beta-(1,4)-rhamnosyltransferase, gene not recorded
6. beta-L-Rha-(1->4)-alpha-D-GlcNAc-(1->P->6)-alpha-D-Glc-(1->2)-beta-D-Glc-(1->3)-alpha-D-GlcNAc-PP-Und + H+ [out] => beta-L-Rha-(1->4)-alpha-D-GlcNAc-(1->P->6)-alpha-D-Glc-(1->2)-beta-D-Glc-(1->3)-alpha-D-GlcNAc-PP-Und [out] + H+ (RXN-22147)
   enzyme: Escherichia coli O:152 antigen repeat unit flippase, gene not recorded
7. 2 beta-L-Rha-(1->4)-alpha-D-GlcNAc-(1->P->6)-alpha-D-Glc-(1->2)-beta-D-Glc-(1->3)-alpha-D-GlcNAc-PP-Und => Escherichia coli serotype O:152 O antigen + di-trans,octa-cis-undecaprenyl diphosphate + H+ (EC 2.4.99.-; RXN-22148)
   enzyme: Escherichia coli O:152 antigen polymerase, gene not recorded
   follows step 5

Genes (4): tagO, rfe, tarO, wecA
